Data on one enzyme class from the literature (BRENDA)
Reaction: formyl-CoA + H2O = CoA + formate
Natural substrates and products in Clostridium kluyveri: formyl-CoA + H2O -> ? (formate-dependent decomposition of acetyl phosphate) [Sly 1963]
Substrates and products in Clostridium kluyveri: formyl-CoA + H2O -> CoA + formate [Sly 1963]; formylpantetheine + H2O -> pantetheine + formate [Sly 1963]; S-formylglutathione + H2O -> glutathione + formate (3% of the rate observed with formylpantetheine) [Sly 1963]
KM in Clostridium kluyveri: 0.045 mM for formyl-CoA [Sly 1963]; 0.08 mM for Formylpantetheine [Sly 1963]
Specific activity in Clostridium kluyveri: 90-100 µmol/min/mg [Sly 1963]
pH optimum in Clostridium kluyveri: 6.8-7.1 [Sly 1963]
pH range in Clostridium kluyveri: 6-7.5 (38% and 27% of optimal activity at pH 6.0 and pH 7.5) [Sly 1963]
Thermal stability in Clostridium kluyveri: 55 °C (5 min, 80% loss of activity) [Sly 1963]
Stability in Clostridium kluyveri: dilution to 0.1 mg/ml, 50% loss of activity in 2 h [Sly 1963]; passage over Sephadex or dialysis for longer than 4 h, loss of activity up to 50% [Sly 1963]; reducing agents, crystalline bovine serum albumin have no stabilizing effect [Sly 1963]
Storage in Clostridium kluyveri: -20°C, stable for 2 months, in liquid nitrogen, pH 6.5, up to 6 months [Sly 1963]; 0°C, concentrated solutions, 10 mg/ml, more than 1 week, partially purified [Sly 1963]
Purification in Clostridium kluyveri: partial [Sly 1963]

Enzyme: EC 3.1.2.10: formyl-CoA hydrolase.
Class: Hydrolases > Acting on ester bonds > Thioester hydrolases
Synonyms: hydrolase, formyl coenzyme A, formyl coenzyme A hydrolase
KEGG pathways: Glyoxylate and dicarboxylate metabolism
MetaCyc pathways: 3-methyl-branched fatty acid alpha-oxidation; ceramide degradation by alpha-oxidation; oxalate degradation III; oxalate degradation VI
Protein in Clostridium kluyveri: studied in [Sly 1963]
Protein in Clostridium aminobutyricum / no activity in Clostridium cylindrosporum / no activity in Clostridium sticklandii / no activity in Escherichia coli: studied in [Sly 1963]

References:
[Sly 1963] Sly, W.S.; Stadtman, E.R. Formate metabolism. I. Formyl coenzyme A an intermediate in the formate-dependent decomposition of acetyl phosphate in Clostridium kluyveri (1963), J. Biol. Chem., 238, 2632-2638.